galactolipid biosynthesis I

Organism: Arabidopsis thaliana
Source: AraCyc PMN 17

Identifier: PWY-401
Pathway class: Glycolipid Biosynthesis
Linked pathways: an α,β-digalactosyldiacylglycerol -> glycolipid desaturation; a 1,2-diacyl-3-O-(β-D-galactopyranosyl)-sn-glycerol -> glycolipid desaturation
References: PMID 11553816, 15590685, 17940034, 8990209, 18808455, 10381884, 12743031, 20798281

Summary:
Supporting evidence for this pathway in Arabidopsis thaliana col: This pathway is on the list of Common Viridiplantae Pathways (CVP) generated for the COMET project, which includes pathways that are thought to be present in all or most Viridiplantae species including algae. All UPP pathways are automatically imported into databases regardless of Pathologic predictions. Summary from MetaCyc: General Background The galactolipids monogalactosyldiacylglycerol (MGDG) and digalactosyldiacylglycerol (DGDG) are prevalent membrane lipids in organisms that carry out oxygenic photosynthesis, such as land plants, algae, and cyanobacteria. MGDG and DGDG constitute about 50% and 30%, respectively, of the total lipids in the majority of photosynthetic membranes. Crystallographic analysis of photosystem complexes revealed that stoichiometric amounts of both types of galactolipids are bound in the interior of photosystem complexes [PMID 16963124, 21499260], and it has been shown that a galactolipid-deficient mutant of Arabidopsis thaliana lacks photosynthetic activity [PMID 17940034]. About This Pathway The biosynthesis of galactolipids in plants is localized to the envelope membranes of chloroplasts. Thus both MGDG and DGDG have to be transported to the thylakoid membranes during chloroplast development. The glycosylglycerides are synthesized using diacylglycerol (DAG) as the starting compound. The first enzyme of galactolipid synthesis, EC 2.4.1.46, was isolated from cucumber seedlings [PMID 8990209]. This enzyme transfers a galactose residue from UDP-α-D-galactose onto diacylglycerol. The enzyme inverts the anomeric configuration of the galactose, resulting in a β bond to DAG. Three genes encoding MGDG synthases were isolated from Arabidopsis [PMID 11553816]. However, only MGD1 is crucial for the synthesis of most of the MGDG lipid required for thylakoid membrane assembly in chloroplasts. MGD2 and MGD3 are only expressed in certain plant organs or under specific conditions such as phosphate limitation [PMID 18808455]. The second enzyme involved is EC 2.4.1.241. Arabidopsis contains two genes encoding the enzyme - DGD1 and DGD2 [PMID 10381884]. Both are UDP-galactose-dependent galactosyltransferases that transfer galactose from UDP-α-D-galactose onto MGDG with retention of the anomeric configuration of the sugar moiety. In addition to MGDG and DGDG, plants contain low amounts of oligogalactolipids with three or four galactose residues in their head groups. The synthesis of these oligogalactolipids is independent of DGDG synthases DGD1 and DGD2, and is carried out by EC 2.4.1.184 (GGGT) [PMID 12743031], which is encoded by the AT3G06510 gene [PMID 20798281]. GGGT is not related to glycosyltransferases and belongs to the family of glycosylhydrolases. The enzyme acts on MGDG, converting it into di-, tri-, and tetragalactosyldiacylglycerol during low temperature stress. The galactosyl linkages are all in β form [PMID 12743031]. The GGGT activity provides an important mechanism for the stabilization of the chloroplast membranes during freezing and drought stress. SFR2 is essential for the adaptation of Arabidopsis to freezing stress [PMID 15258268, 18466306]

Reactions in order:
1. UDP-α-D-galactose + a 1,2-diacyl-sn-glycerol => a 1,2-diacyl-3-O-(β-D-galactopyranosyl)-sn-glycerol + UDP + H+ (EC 2.4.1.46; 2.4.1.46-RXN)
   enzyme: UDP-galactose:DAG galactosyltransferase, encoded by MGD2 (AT5G20410); evidence: PMID 15590685, 11553816. Note: MGD2 is a type B MGDG synthase. In Arabidopsis, MGD1 and DGD1 are responsible for the bulk of MGDG and DGDG biosynthesis, respectively. MGD2, MGD3 and DGD2 are of conditional importance in glycolipid biosynthesis when the plants are under phosphate deprivation.
   enzyme: UDP-galactose:DAG galactosyltransferase, encoded by MGD3 (AT2G11810); evidence: PMID 15590685, 11553816. Note: MGD3 is a type B MGDG synthase. In Arabidopsis, MGD1 and DGD1 are responsible for the bulk of MGDG and DGDG biosynthesis, respectively. MGD2, MGD3 and DGD2 are of conditional importance in glycolipid biosynthesis when the plants are under phosphate deprivation.
   enzyme: UDP-galactose:DAG galactosyltransferase, encoded by MGD1 (AT4G31780); evidence: PMID 15590685, 10869420, 11553816, 10848996. Note: MGD1 is also known as the type A MGDG synthase. In Arabidopsis, MGD1 and DGD1 are responsible for the bulk of MGDG and DGDG biosynthesis, respectively. MGD2, MGD3 and DGD2 are of conditional importance in glycolipid biosynthesis when the plants are under phosphate deprivation.
2. 2 1,2-diacyl-3-O-(β-D-galactopyranosyl)-sn-glycerol => a 1,2-diacyl-sn-glycerol + a 1,2-diacyl-3-O-[β-D-galactosyl-(1→6)-β-D-galactosyl]-sn-glycerol (EC 2.4.1.184; RXN-1226)
   enzyme: galactolipid:galactolipid galactosyltransferase, encoded by AT3G06510; evidence: PMID 12743031. Note: galactolipid:galactolipid galactosyltransferase (GGGT) activity, which is not detectable under normal growth conditions, was detected in the Arabidopsis tgd1 mutant. Under certain circumstances, plants can synthesize higher galactosylated forms of galactoglycerolipids. UDP-galactose is not the galactosyl donor. The galactosyl linkages are all in beta form.
3. a 1,2-diacyl-3-O-(β-D-galactopyranosyl)-sn-glycerol + a 1,2-diacyl-3-O-[β-D-galactosyl-(1→6)-β-D-galactosyl]-sn-glycerol => a trigalactosyldiacylglycerol + a 1,2-diacyl-sn-glycerol (EC 2.4.1.184; RXN-9721)
   enzyme: galactolipid:galactolipid galactosyltransferase, encoded by AT3G06510; evidence: PMID 12743031. Note: galactolipid:galactolipid galactosyltransferase (GGGT) activity, which is not detectable under normal growth conditions, was detected in the Arabidopsis tgd1 mutant. Under certain circumstances, plants can synthesize higher galactosylated forms of galactoglycerolipids. UDP-galactose is not the galactosyl donor. The galactosyl linkages are all in beta form.
4. a 1,2-diacyl-3-O-(β-D-galactopyranosyl)-sn-glycerol + a trigalactosyldiacylglycerol => a tetragalactosyldiacylglycerol + a 1,2-diacyl-sn-glycerol (EC 2.4.1.184; RXN-16635)
   no enzyme is linked to this step in the database
5. UDP-α-D-galactose + a 1,2-diacyl-3-O-(β-D-galactopyranosyl)-sn-glycerol => an α,β-digalactosyldiacylglycerol + UDP + H+ (EC 2.4.1.241; RXN-1225)
   enzyme: UDP-galactose:MGDG galactosyltransferase, encoded by DGD1 (AT3G11670); evidence: PMID 11429410
   enzyme: digalactosyldiacylglycerol synthase, encoded by DGD1 (AT3G11670); evidence: PMID 11429410
   enzyme: UDP-galactose:MGDG galactosyltransferase, encoded by DGD2 (AT4G00550); evidence: PMID 15590685, 10973486. Note: In Arabidopsis, MGD1 and DGD1 are responsible for the bulk of MGDG and DGDG biosynthesis, respectively. MGD2, MGD3 and DGD2 are of conditional importance in glycolipid biosynthesis when the plants are under phosphate deprivation.
   enzyme: digalactosyldiacylglycerol synthase, encoded by DGD2 (AT4G00550); evidence: PMID 15590685, 10973486. Note: In Arabidopsis, MGD1 and DGD1 are responsible for the bulk of MGDG and DGDG biosynthesis, respectively. MGD2, MGD3 and DGD2 are of conditional importance in glycolipid biosynthesis when the plants are under phosphate deprivation.
   follows step 1

Genes (6): MGD2, MGDC, MGD1, SFR2, DGD1, DGD2
